Tissue alcohol metabolism contributes to tissue and organ injury through altered redox potential, generation of ROS, and generation of metabolites, such as acetaldehyde, that form DNA and protein adducts
Binge Drinking’s Effects on the Body. Patricia E. Molina, et al. Alcohol Res. 2018 Jan;39(1):99-109. PMC6104963, Figure 2

Tissue alcohol metabolism contributes to tissue and organ injury through altered redox potential, generation of ROS, and generation of metabolites, such as acetaldehyde, that form DNA and protein adducts. Alcohol (ethanol) is metabolized to acetaldehyde primarily by ADH in the cytosol and CYP2E1 in the endoplasmic reticulum. Acetaldehyde is converted to acetate in the mitochondria by the enzyme ALDH. Acetaldehyde can form adducts with DNA and proteins that can produce injury through activation of immune responses. During the oxidative process, both ADH and ALDH reactions reduce NAD+ to NADH, shifting the cellular redox ratio. In addition, the cytochrome P450 enzymes, particularly CYP2E1, contribute to the oxidation of alcohol to acetaldehyde, particularly at increasing alcohol concentrations, as well as following their induction by chronic alcohol misuse. The pathway of alcohol oxidation results in the production of large amounts of ROS, including H2O2, and is thought to be an important mechanism contributing to alcoholic liver injury. ROS are eliminated by antioxidants like GSH under normal conditions. Alcohol depletes cellular GSH stores, thereby exacerbating ROS-mediated injury. ROS can interact with lipids, producing lipid peroxidation, which leads to formation of reactive molecules such as MDA and HNE, which can then form protein adducts. Note: Acetyl-CoA, acetyl coenzyme A; ADH, alcohol dehydrogenase; ALDH, acetaldehyde dehydrogenase type 2; CYP2E1, cytochrome P450 2E1; GSH, glutathione; H2O, water; H2O2, hydrogen peroxide; HNE, 4-hydroxy-2-nonenal; MDA, malondialdehyde; NAD+, nicotinamide adenine dinucleotide (oxidized); NADH, nicotinamide adenine dinucleotide (reduced); NADP, nicotinamide adenine dinucleotide phosphate (oxidized); NADPH, nicotinamide adenine dinucleotide phosphate (reduced); O2, oxygen; ROS, reactive oxygen species. Source: Molina PE, Gardner JD, Souza-Smith FM, et al. Alcohol abuse: Critical pathophysiological processes and contribution to disease burden. Physiology. 2014;29(3)203–215.

Possible Homo sapiens genes, matched automatically to the figure's text: ADHFE1, ADH7, ALDH5A1, ALDH1A2, CYP2E1, ADH6, ADH1A, ADH1C, ADH4, ADH5, ALDH7A1, ALDH3A1, ADH1B, ALDH3B1, ALDH9A1, ALDH3A2, ALDH2, ALDH1A3, ALDH1A1
